Itprip (MGI:MGI:3042776)
GO-CAM causal activity model. Organism: Mus musculus.

Annotated activities:
- Itprip acts causally upstream of or within negative regulation of extrinsic apoptotic signaling pathway via death domain receptors [PMID 20053891]
- Itprip has protein binding; input Dapk1 [PMID 20053891]
- Itprip has protein kinase inhibitor activity; input Dapk1 [PMID 20053891]